Signalling family: Signaling by Pro-MHC
Organism: Homo sapiens
Source: CellPhoneDB v5

Ligand -> receptor pairs (+ joins subunits):
- PMCH -> MCHR2 (ligand-receptor)
- PMCH -> MCHR1 (ligand-receptor)

Ligand-side genes: PMCH (Pro-MCH)
Receptor genes: MCHR1 (Melanin-concentrating hormone receptor 1); MCHR2 (Melanin-concentrating hormone receptor 2)